Organism: Escherichia coli K-12 MG1655
General function: Involved in iron ion binding
Specific function: May be involved in the formation or repair of [Fe-S] clusters present in iron-sulfur proteins (Potential)

## Reactions
4 Hydrogen ion + IscU with bound [2Fe-2S] cluster => [2Fe-2S] iron-sulfur cluster + IscU scaffold protein
4 Hydrogen ion + IscU with bound [4Fe-4S] cluster => [4Fe-4S] iron-sulfur cluster + IscU scaffold protein
[2Fe-1S] desulfurated iron-sulfur cluster + IscS with bound sulfur + IscU scaffold protein => 4 Hydrogen ion + IscS sulfur acceptor protein + IscU with bound [2Fe-2S] cluster
FADH2 + 2 Iron + 2 IscS with bound sulfur + IscU scaffold protein => FAD + 6 Hydrogen ion + 2 IscS sulfur acceptor protein + IscU with bound [2Fe-2S] cluster
FADH2 + 2 Iron + 2 IscS with bound sulfur + IscU with bound [2Fe-2S] cluster => FAD + 6 Hydrogen ion + 2 IscS sulfur acceptor protein + IscU with two bound [2Fe-2S] clusters
FADH2 + 2 Hydrogen ion + IscU with two bound [2Fe-2S] clusters => FAD + IscU with bound [4Fe-4S] cluster

## Metabolites
FAD; FADH2; Hydrogen ion; Iron

## Gene Ontology
Function: binding; cation binding; ion binding; iron ion binding; iron-sulfur cluster binding; metal cluster binding; metal ion binding; protein binding; transition metal ion binding
Process: biosynthetic process; cellular biosynthetic process; cofactor biosynthetic process; iron-sulfur cluster assembly; metabolic process; metallo-sulfur cluster assembly

## References
PMID 9278503, PMID 16738553, PMID 9205837

Protein: NifU-like protein (nifU, b2529, UniProt P0ACD4)